EC 6.3.2.52: jasmonoyl--L-amino acid ligase

Class: Ligases (EC 6.-.-.-) > Forming carbon-nitrogen bonds (EC 6.3.-.-) > Acid--amino-acid ligases (peptide synthases) (EC 6.3.2.-)
Reaction catalysed:
- a jasmonate + an L-alpha-amino acid + ATP = a jasmonyl-L-amino acid + AMP + diphosphate + H(+)
Rhea reactions: a jasmonate + an L-alpha-amino acid + ATP = a jasmonyl-L-amino acid + AMP + diphosphate + H(+) (RHEA:55772)
Comments:
- Two jasmonoyl-L-amino acid synthetases have been described from Nicotiana attenuata and one from Arabidopsis thaliana.
- The N.attenuata enzymes generate jasmonoyl-L-isoleucine, jasmonoyl-L-leucine, and jasmonoyl-L-valine.
- The enzyme from A.thaliana could catalyze the addition of many different amino acids to jasmonate in vitro.
- While the abundant form of jasmonate in plants is (-)-jasmonate, the active form of jasmonoyl-L-isoleucine is (+)-7-iso-jasmonoyl-L-isoleucine.

Swiss-Prot proteins (5 in 3 organisms):
- Arabidopsis thaliana (Mouse-ear cress): JAR1 (Q9SKE2)
- Nicotiana attenuata (Coyote tobacco): JAR4 (A0A1J6KGJ9), JAR6 (A0A314KSQ4)
- Oryza sativa subsp. japonica (Rice): GH3.3 (Q5NAZ7), GH3.5 (Q6I581)
